Isoproterenol (part 2 of 10)
Rattus norvegicus, Comparative Toxicogenomics Database, MeSH D007545

- benidipine inhibits the reaction [Isoproterenol results in increased activity of CASP3 protein] (PMID 25269373)
- [Carvedilol co-treated with aliskiren] inhibits the reaction [Isoproterenol results in increased expression of CASP3 protein] (PMID 26982530)
- Carvedilol inhibits the reaction [Isoproterenol results in increased expression of CASP3 protein] (PMID 26982530)
- caryophyllene inhibits the reaction [Isoproterenol results in increased expression of CASP3 mRNA] (PMID 34816538)
- Enalapril inhibits the reaction [Isoproterenol results in increased expression of CASP3 protein] (PMID 30623541)
- [erdosteine co-treated with Isoproterenol] affects the expression of CASP3 protein (PMID 33210414)
- Glyburide promotes the reaction [Isoproterenol results in increased activity of CASP3 protein] (PMID 35305975)
- Hesperidin inhibits the reaction [Isoproterenol results in increased expression of CASP3 protein] (PMID 30623541)
- nuciferine inhibits the reaction [Isoproterenol results in increased expression of CASP3 mRNA] (PMID 33998037)
- pifithrin inhibits the reaction [Isoproterenol results in increased expression of CASP3 protein] (PMID 32924446)
- Progesterone inhibits the reaction [Isoproterenol results in increased activity of CASP3 protein] (PMID 20726854)
- protocatechuic acid inhibits the reaction [Isoproterenol results in increased activity of CASP3 protein] (PMID 36593721)
- punicalagin inhibits the reaction [Isoproterenol results in increased expression of CASP3 protein] (PMID 37806379)
- pyrvinium inhibits the reaction [Glyburide promotes the reaction [Isoproterenol results in increased activity of CASP3 protein]] (PMID 35305975)
- pyrvinium inhibits the reaction [Isoproterenol results in increased activity of CASP3 protein] (PMID 35305975)
- S100A9 protein affects the reaction [Isoproterenol results in increased expression of CASP3 protein] (PMID 32924446)
- sodium thiosulfate inhibits the reaction [Isoproterenol results in increased activity of CASP3 protein] (PMID 32865837)
- Vanillic Acid inhibits the reaction [Isoproterenol results in increased expression of CASP3 mRNA] (PMID 25794854)
- zingiberene inhibits the reaction [Isoproterenol results in increased expression of CASP3 protein] (PMID 33242989)
- [Isoproterenol co-treated with POSTN protein] results in decreased expression of CASP7 mRNA (PMID 30303030)
- Apigenin inhibits the reaction [Isoproterenol results in increased expression of CASP8 protein] (PMID 30152906)
- caryophyllene inhibits the reaction [Isoproterenol results in increased expression of CASP8 mRNA] (PMID 34816538)
- Thymol inhibits the reaction [Isoproterenol results in increased expression of CASP8 mRNA] (PMID 26996544)
- Vanillic Acid inhibits the reaction [Isoproterenol results in increased expression of CASP8 mRNA] (PMID 25794854)
- anethole inhibits the reaction [Isoproterenol results in increased cleavage of CASP9 protein] (PMID 35430261)
- Apigenin inhibits the reaction [Isoproterenol results in increased expression of CASP9 protein] (PMID 30152906)
- caryophyllene inhibits the reaction [Isoproterenol results in increased expression of CASP9 mRNA] (PMID 34816538)
- nuciferine inhibits the reaction [Isoproterenol results in increased expression of CASP9 mRNA] (PMID 33998037)
- sodium thiosulfate inhibits the reaction [Isoproterenol results in increased activity of CASP9 protein] (PMID 32865837)
- Thymol inhibits the reaction [Isoproterenol results in increased expression of CASP9 mRNA] (PMID 26996544)
- Vanillic Acid inhibits the reaction [Isoproterenol results in increased expression of CASP9 mRNA] (PMID 25794854)
- 5-Methoxypsoralen inhibits the reaction [Isoproterenol results in decreased activity of CAT protein] (PMID 35815753)
- alpha-pinene inhibits the reaction [Isoproterenol results in decreased activity of CAT protein] (PMID 32602371)
- anethole inhibits the reaction [Isoproterenol results in decreased activity of CAT protein] (PMID 35430261)
- Apigenin inhibits the reaction [Isoproterenol results in decreased activity of CAT protein] (PMID 30152906)
- Atenolol inhibits the reaction [Isoproterenol results in decreased activity of CAT protein] (PMID 22391854)
- Atenolol promotes the reaction [Quercetin inhibits the reaction [Isoproterenol results in decreased activity of CAT protein]] (PMID 22391854)
- benidipine inhibits the reaction [Isoproterenol results in decreased activity of CAT protein] (PMID 25269373)
- Carvedilol inhibits the reaction [Isoproterenol results in decreased expression of and results in decreased activity of CAT protein] (PMID 25496245)
- caryophyllene inhibits the reaction [Isoproterenol results in decreased activity of CAT protein] (PMID 34816538)
- Desmodium gangeticum extract inhibits the reaction [Isoproterenol results in decreased activity of CAT protein] (PMID 15740881)
- dicarbine inhibits the reaction [Isoproterenol results in increased activity of CAT protein] (PMID 1840475)
- Enalapril inhibits the reaction [Isoproterenol results in decreased expression of CAT protein] (PMID 30623541)
- erdosteine inhibits the reaction [Isoproterenol results in decreased activity of CAT protein] (PMID 33210414)
- ferruginol inhibits the reaction [Isoproterenol results in decreased activity of CAT protein] (PMID 32946155)
- Gallic Acid inhibits the reaction [Isoproterenol results in decreased expression of CAT protein] (PMID 19146839)
- geraniol inhibits the reaction [Isoproterenol results in decreased activity of CAT protein] (PMID 35608392)
- geraniol inhibits the reaction [Isoproterenol results in decreased expression of CAT mRNA] (PMID 35608392)
- Glyburide promotes the reaction [Isoproterenol results in decreased activity of CAT protein] (PMID 35305975)
- Hesperidin inhibits the reaction [Isoproterenol results in decreased expression of CAT protein] (PMID 30623541)
- imetit inhibits the reaction [Isoproterenol results in decreased expression of and results in decreased activity of CAT protein] (PMID 25496245)
- Isoproterenol results in decreased expression of and results in decreased activity of CAT protein (PMID 25496245)
- mangiferin inhibits the reaction [Isoproterenol results in decreased activity of CAT protein] (PMID 16584858, 16697266)
- nuciferine inhibits the reaction [Isoproterenol results in decreased expression of CAT protein] (PMID 33998037)
- protocatechuic acid inhibits the reaction [Isoproterenol results in decreased activity of CAT protein] (PMID 36593721)
- punicalagin inhibits the reaction [Isoproterenol results in decreased activity of CAT protein] (PMID 37806379)
- pyrvinium inhibits the reaction [Glyburide promotes the reaction [Isoproterenol results in decreased activity of CAT protein]] (PMID 35305975)
- pyrvinium inhibits the reaction [Isoproterenol results in decreased activity of CAT protein] (PMID 35305975)
- Quercetin inhibits the reaction [Isoproterenol results in decreased activity of CAT protein] (PMID 22391854, 25537132, 27527349)
- Quercetin promotes the reaction [Atenolol inhibits the reaction [Isoproterenol results in decreased activity of CAT protein]] (PMID 22391854)
- [Rosuvastatin Calcium co-treated with Isoproterenol] inhibits the reaction [Interleukin-6 results in increased expression of CAT protein] (PMID 32007421)
- Rosuvastatin Calcium inhibits the reaction [Isoproterenol results in decreased activity of CAT protein] (PMID 32007421, 35130744)
- [Streptozocin co-treated with Isoproterenol] affects the activity of CAT protein (PMID 24954035)
- Thymol inhibits the reaction [Isoproterenol results in decreased activity of CAT protein] (PMID 26721194)
- Tretinoin inhibits the reaction [Isoproterenol results in decreased activity of CAT protein] (PMID 32007421)
- Vincristine inhibits the reaction [Isoproterenol results in decreased activity of CAT protein] (PMID 25537132)
- Vincristine inhibits the reaction [Isoproterenol results in decreased expression of CAT protein] (PMID 24201307)
- zingiberene inhibits the reaction [Isoproterenol results in decreased activity of CAT protein] (PMID 33242989)
- Quercetin inhibits the reaction [Isoproterenol results in increased expression of CCN2 mRNA] (PMID 24117263)
- Quercetin inhibits the reaction [Isoproterenol results in increased expression of CCN2 protein] (PMID 24117263)
- Rutin inhibits the reaction [Isoproterenol results in increased expression of CCN2 mRNA] (PMID 24117263)
- Rutin inhibits the reaction [Isoproterenol results in increased expression of CCN2 protein] (PMID 24117263)
- [Isoproterenol co-treated with POSTN protein] results in decreased expression of CDC37 mRNA (PMID 30303030)
- [Isoproterenol co-treated with POSTN protein] results in decreased expression of CHUK mRNA (PMID 30303030)
- benidipine inhibits the reaction [Isoproterenol results in increased expression of and results in increased secretion of [CKM protein binds to CKB protein]] (PMID 25269373)
- Carvedilol inhibits the reaction [Isoproterenol results in increased expression of and results in increased secretion of [CKM protein binds to CKB protein]] (PMID 25496245)
- Gallic Acid inhibits the reaction [Isoproterenol results in increased secretion of [CKM protein binds to CKB protein]] (PMID 19146839)
- imetit inhibits the reaction [Isoproterenol results in increased expression of and results in increased secretion of [CKM protein binds to CKB protein]] (PMID 25496245)
- Isoproterenol results in increased expression of and results in increased secretion of [CKM protein binds to CKB protein] (PMID 25269373, 25496245)
- Isoproterenol results in increased expression of [CKM protein binds to CKB protein] (PMID 22391854)
- Isoproterenol results in increased secretion of [CKM protein binds to CKB protein] (PMID 19146839)
- Lutein inhibits the reaction [Isoproterenol results in increased activity of CKB protein] (PMID 34435724)
- nuciferine inhibits the reaction [Isoproterenol results in increased expression of CKB protein] (PMID 33998037)
- aliskiren inhibits the reaction [Isoproterenol results in increased expression of and results in increased secretion of CKM protein] (PMID 26982530)
- [Carvedilol co-treated with aliskiren] inhibits the reaction [Isoproterenol results in increased expression of and results in increased secretion of CKM protein] (PMID 26982530)
- Carvedilol inhibits the reaction [Isoproterenol results in increased expression of and results in increased secretion of CKM protein] (PMID 26982530)
- Isoproterenol results in increased expression of and results in increased secretion of CKM protein (PMID 26982530)
- Quercetin inhibits the reaction [Isoproterenol results in increased secretion of CKM protein] (PMID 27527349)
- Isoproterenol results in increased expression of and results in increased secretion of CKMB protein (PMID 26056852)
- oleuropein inhibits the reaction [Isoproterenol results in increased expression of and results in increased secretion of CKMB protein] (PMID 26056852)
- protocatechuic acid inhibits the reaction [Isoproterenol results in increased expression of CKMB protein] (PMID 36593721)
- manidipine inhibits the reaction [Isoproterenol results in increased expression of COL1A1 mRNA] (PMID 9559417)
- MIR214 mRNA promotes the reaction [Isoproterenol results in increased expression of COL1A1 mRNA] (PMID 26692091)
- Vorinostat analog inhibits the reaction [Isoproterenol results in increased expression of COL1A1 mRNA] (PMID 38735590)
- manidipine inhibits the reaction [Isoproterenol results in increased expression of COL3A1 mRNA] (PMID 9559417)
- MIR214 mRNA promotes the reaction [Isoproterenol results in increased expression of COL3A1 mRNA] (PMID 26692091)
- [Isoproterenol co-treated with POSTN protein] results in decreased expression of COPS3 mRNA (PMID 30303030)
- allyl sulfide inhibits the reaction [Isoproterenol results in decreased activity of CP protein] (PMID 15261977)
- [Isoproterenol co-treated with POSTN protein] results in decreased expression of CPT1A mRNA (PMID 30303030)
- Sirolimus inhibits the reaction [Isoproterenol results in decreased expression of CPT1B mRNA] (PMID 25045214)
- TNF protein inhibits the reaction [Sirolimus inhibits the reaction [Isoproterenol results in decreased expression of CPT1B mRNA]] (PMID 25045214)
- [Isoproterenol co-treated with POSTN protein] results in decreased expression of CPT2 mRNA (PMID 30303030)
- Sirolimus inhibits the reaction [Isoproterenol results in decreased expression of CPT2 mRNA] (PMID 25045214)
- TNF protein inhibits the reaction [Sirolimus inhibits the reaction [Isoproterenol results in decreased expression of CPT2 mRNA]] (PMID 25045214)
- CREM protein inhibits the reaction [Isoproterenol results in increased activity of CREB1 protein] (PMID 12791704)
- swietenine inhibits the reaction [Isoproterenol results in increased phosphorylation of CREB1 protein] (PMID 32686902)
- CREM protein inhibits the reaction [Isoproterenol results in increased expression of FOS mRNA] (PMID 12791704)
- CREM protein inhibits the reaction [Isoproterenol results in increased expression of NPPA protein] (PMID 12791704)
- benidipine inhibits the reaction [Isoproterenol results in increased expression of and results in increased secretion of CRP protein] (PMID 25269373)
- geraniol inhibits the reaction [Isoproterenol results in increased expression of CRP protein] (PMID 35608392)
- Isoproterenol results in increased expression of and results in increased secretion of CRP protein (PMID 25269373)
- p-coumaric acid inhibits the reaction [Isoproterenol results in increased expression of CRP protein] (PMID 38439645)
- Isoproterenol inhibits the reaction [arsenite results in increased expression of CRYAB protein] (PMID 8769853)
- Spironolactone inhibits the reaction [Isoproterenol results in increased expression of CTF1 mRNA] (PMID 23288202)
- Spironolactone inhibits the reaction [Isoproterenol results in increased expression of CTF1 protein] (PMID 23288202)
- Valsartan inhibits the reaction [Isoproterenol results in increased expression of CTF1 mRNA] (PMID 23288202)
- Valsartan inhibits the reaction [Isoproterenol results in increased expression of CTF1 protein] (PMID 23288202)
- [Isoproterenol co-treated with Caffeine] results in decreased expression of CTH mRNA (PMID 29447158)
- [Glyburide co-treated with Isoproterenol] results in increased expression of CTNNB1 mRNA (PMID 35305975)
- Glyburide promotes the reaction [Isoproterenol results in increased expression of CTNNB1 protein] (PMID 35305975)
- pyrvinium inhibits the reaction [[Glyburide co-treated with Isoproterenol] results in increased expression of CTNNB1 mRNA] (PMID 35305975)
- pyrvinium inhibits the reaction [Glyburide promotes the reaction [Isoproterenol results in increased expression of CTNNB1 protein]] (PMID 35305975)
- pyrvinium inhibits the reaction [Isoproterenol results in increased expression of CTNNB1 mRNA] (PMID 35305975)
- pyrvinium inhibits the reaction [Isoproterenol results in increased expression of CTNNB1 protein] (PMID 35305975)
- Arbutin inhibits the reaction [Isoproterenol results in increased activity of CTSB protein] (PMID 32757845)
- caffeic acid inhibits the reaction [Isoproterenol results in increased activity of CTSB protein] (PMID 20391626)
- Curcumin inhibits the reaction [Isoproterenol results in increased activity of CTSB protein] (PMID 8534267)
- epigallocatechin gallate inhibits the reaction [Isoproterenol results in increased activity of CTSB protein] (PMID 18294627)
- naringin inhibits the reaction [Isoproterenol results in decreased activity of CTSB protein] (PMID 17188415)
- naringin inhibits the reaction [Isoproterenol results in increased activity of CTSB protein] (PMID 17188415)
- Phytic Acid inhibits the reaction [Isoproterenol results in increased activity of CTSB protein] (PMID 25560919)
- alliin affects the reaction [Isoproterenol affects the activity of CTSD protein] (PMID 17623887)
- Arbutin inhibits the reaction [Isoproterenol results in increased activity of CTSD protein] (PMID 32757845)
- caffeic acid inhibits the reaction [Isoproterenol affects the activity of CTSD protein] (PMID 20391626)
- Curcumin inhibits the reaction [Isoproterenol results in decreased activity of CTSD protein] (PMID 8534267)
- Curcumin inhibits the reaction [Isoproterenol results in increased activity of CTSD protein] (PMID 8534267)
- Ellagic Acid inhibits the reaction [Isoproterenol results in increased activity of CTSD protein] (PMID 21762681)
- epigallocatechin gallate inhibits the reaction [Isoproterenol affects the activity of CTSD protein] (PMID 18294627)
- [ferulic acid co-treated with Ascorbic Acid] inhibits the reaction [Isoproterenol results in increased activity of CTSD protein] (PMID 17045618)
- mangiferin inhibits the reaction [Isoproterenol results in decreased activity of CTSD protein] (PMID 19172585)
- Methylprednisolone inhibits the reaction [Isoproterenol results in increased expression of CTSD mRNA] (PMID 894732)
- naringin inhibits the reaction [Isoproterenol results in increased activity of CTSD protein] (PMID 17188415)
- [Nicorandil co-treated with Amlodipine] inhibits the reaction [Isoproterenol results in decreased activity of CTSD protein] (PMID 14499179)
- [Nicorandil co-treated with Amlodipine] inhibits the reaction [Isoproterenol results in increased activity of CTSD protein] (PMID 11829124, 14499179)
- Phytic Acid inhibits the reaction [Isoproterenol results in increased activity of CTSD protein] (PMID 25560919)
- Plant Extracts inhibits the reaction [Isoproterenol results in increased activity of CTSD protein] (PMID 19641666)
- S-allylcysteine inhibits the reaction [Isoproterenol results in increased expression of CTSD mRNA] (PMID 17182065)
- [Isoproterenol co-treated with POSTN protein] results in decreased expression of CUL1 mRNA (PMID 30303030)
- CPU0213 inhibits the reaction [Isoproterenol results in increased expression of CYBA mRNA] (PMID 18594475)
- pimagedine inhibits the reaction [Isoproterenol results in increased expression of CYBA mRNA] (PMID 18594475)
- coomassie Brilliant Blue inhibits the reaction [Isoproterenol results in increased expression of CYBB protein] (PMID 39855041)
- Apigenin inhibits the reaction [Isoproterenol results in increased expression of CYCS protein] (PMID 30152906)
- zingiberene inhibits the reaction [Isoproterenol results in increased expression of CYCS protein] (PMID 33242989)
- Isoproterenol inhibits the reaction [Lipopolysaccharides results in decreased activity of CYP1A1 protein] (PMID 15710352)
- Propranolol inhibits the reaction [Isoproterenol inhibits the reaction [Lipopolysaccharides results in decreased activity of CYP1A1 protein]] (PMID 15710352)
- Isoproterenol inhibits the reaction [Lipopolysaccharides results in decreased activity of CYP1A2 protein] (PMID 15710352)
- Propranolol inhibits the reaction [Isoproterenol inhibits the reaction [Lipopolysaccharides results in decreased activity of CYP1A2 protein]] (PMID 15710352)
- Reserpine inhibits the reaction [Isoproterenol results in increased expression of CYSS mRNA] (PMID 9447264)
- [Isoproterenol co-treated with POSTN protein] results in increased expression of DAP mRNA (PMID 30303030)
- Acrolein promotes the reaction [Isoproterenol results in increased expression of DDIT3 mRNA] (PMID 29414845)
- [Acrolein results in increased susceptibility to Isoproterenol] which results in increased expression of DDIT3 protein (PMID 29414845)
- Plant Extracts inhibits the reaction [Acrolein promotes the reaction [Isoproterenol results in increased expression of DDIT3 mRNA]] (PMID 29414845)
- Plant Extracts inhibits the reaction [[Acrolein results in increased susceptibility to Isoproterenol] which results in increased expression of DDIT3 protein] (PMID 29414845)
- Lutein inhibits the reaction [Isoproterenol results in decreased expression of DES protein] (PMID 34435724)
- [Isoproterenol co-treated with POSTN protein] results in decreased expression of DMAC2L mRNA (PMID 30303030)
- [Berberine co-treated with Isoproterenol] results in increased expression of DNM1L mRNA (PMID 38981847)
- [Berberine co-treated with Isoproterenol] results in increased phosphorylation of DNM1L protein (PMID 38981847)
- Cyclosporine inhibits the reaction [Isoproterenol results in increased activity of EDN1 promoter] (PMID 11435416)
- Glyburide inhibits the reaction [natakalim inhibits the reaction [Isoproterenol results in increased expression of EDN1 mRNA]] (PMID 27890915)
- Glyburide inhibits the reaction [natakalim inhibits the reaction [Isoproterenol results in increased expression of EDN1 protein]] (PMID 27890915)
- N-(1-methylethyl)-1,1,2-trimethylpropylamine inhibits the reaction [Isoproterenol results in increased expression of EDN1 mRNA] (PMID 27890915)
- N-(1-methylethyl)-1,1,2-trimethylpropylamine inhibits the reaction [Isoproterenol results in increased expression of EDN1 protein] (PMID 27890915)
- natakalim inhibits the reaction [Isoproterenol results in increased expression of EDN1 mRNA] (PMID 27890915)
- natakalim inhibits the reaction [Isoproterenol results in increased expression of EDN1 protein] (PMID 27174236, 27890915)
- Nifedipine inhibits the reaction [Isoproterenol results in increased activity of EDN1 promoter] (PMID 11435416)
- CPU0213 inhibits the reaction [Isoproterenol results in increased expression of EDNRA mRNA] (PMID 18594475, 20307649)
- CPU0213 inhibits the reaction [Isoproterenol results in increased expression of EDNRA protein] (PMID 20307649)
- natakalim inhibits the reaction [Isoproterenol results in increased expression of EDNRA protein] (PMID 27174236)
- pimagedine inhibits the reaction [Isoproterenol results in increased expression of EDNRA mRNA] (PMID 18594475)
- CPU0213 inhibits the reaction [Isoproterenol results in increased expression of EDNRB mRNA] (PMID 18594475)
- natakalim inhibits the reaction [Isoproterenol results in increased expression of EDNRB protein] (PMID 27174236)
- 4-(4-fluorophenyl)-2-(4-hydroxyphenyl)-5-(4-pyridyl)imidazole inhibits the reaction [Isoproterenol results in increased expression of EGR1 protein] (PMID 15621046)
- N-(2-(4-bromocinnamylamino)ethyl)-5-isoquinolinesulfonamide inhibits the reaction [Isoproterenol results in increased expression of EGR1 protein] (PMID 15621046)
- Propranolol inhibits the reaction [Isoproterenol results in increased expression of EGR1 protein] (PMID 15621046)
- [Isoproterenol co-treated with Hydralazine] results in increased expression of ELN protein (PMID 3446201)
- [Isoproterenol co-treated with POSTN protein] results in decreased expression of ELP1 mRNA (PMID 30303030)
- Apigenin inhibits the reaction [Isoproterenol results in increased expression of FAS protein] (PMID 30152906)
- caryophyllene inhibits the reaction [Isoproterenol results in increased expression of FAS mRNA] (PMID 34816538)
- Thymol inhibits the reaction [Isoproterenol results in increased expression of FAS mRNA] (PMID 26996544)
- Vanillic Acid inhibits the reaction [Isoproterenol results in increased expression of FAS mRNA] (PMID 25794854)
- 1-(methanesulfonamido-1-naphthyloxy)-2-(N-(4-methane sulfonamidophenethyl)-N-acetamido)ethane inhibits the reaction [Isoproterenol results in decreased expression of FKBP1B mRNA] (PMID 20723002)
- 1-(methanesulfonamido-1-naphthyloxy)-2-(N-(4-methane sulfonamidophenethyl)-N-acetamido)ethane inhibits the reaction [Isoproterenol results in decreased expression of FKBP1B protein] (PMID 20723002)
- dofetilide inhibits the reaction [Isoproterenol results in decreased expression of FKBP1B mRNA] (PMID 20723002)
- dofetilide inhibits the reaction [Isoproterenol results in decreased expression of FKBP1B protein] (PMID 20723002)
- Glyburide promotes the reaction [Isoproterenol results in increased expression of FN1 protein] (PMID 35305975)
- pyrvinium inhibits the reaction [Glyburide promotes the reaction [Isoproterenol results in increased expression of FN1 protein]] (PMID 35305975)
- pyrvinium inhibits the reaction [Isoproterenol results in increased expression of FN1 protein] (PMID 35305975)
- Quercetin inhibits the reaction [Isoproterenol results in increased expression of FN1 protein] (PMID 24117263)
- Rutin inhibits the reaction [Isoproterenol results in increased expression of FN1 protein] (PMID 24117263)
- Isoproterenol promotes the reaction [JUN protein binds to FOS protein] (PMID 14764439)
- Propranolol inhibits the reaction [Isoproterenol results in increased expression of FOS] (PMID 7905536)
- CPU0213 inhibits the reaction [Isoproterenol results in increased expression of FSHB protein] (PMID 20307649)
- G3BP2 protein promotes the reaction [Isoproterenol results in increased expression of MYH7 mRNA] (PMID 28816235)
- G3BP2 protein promotes the reaction [Isoproterenol results in increased expression of MYH7 protein] (PMID 28816235)
- G3BP2 protein promotes the reaction [Isoproterenol results in increased expression of NPPA mRNA] (PMID 28816235)
- G3BP2 protein promotes the reaction [Isoproterenol results in increased expression of NPPA protein] (PMID 28816235)
- G3BP2 protein promotes the reaction [Isoproterenol results in increased expression of NPPB mRNA] (PMID 28816235)
- G3BP2 protein promotes the reaction [Isoproterenol results in increased expression of NPPB protein] (PMID 28816235)
- Isoproterenol promotes the reaction [G3BP2 protein binds to NFKBIA protein] (PMID 28816235)
- Atenolol inhibits the reaction [Isoproterenol results in increased activity of G6PD protein] (PMID 1978808)
- Cycloheximide inhibits the reaction [Isoproterenol results in increased activity of G6PD protein] (PMID 1978808)
- Dactinomycin inhibits the reaction [Isoproterenol results in increased activity of G6PD protein] (PMID 1978808)
- Gallopamil inhibits the reaction [Isoproterenol results in increased activity of G6PD protein] (PMID 1978808)
- Betaine inhibits the reaction [Isoproterenol results in decreased activity of GAL protein] (PMID 19294532)
- Betaine inhibits the reaction [Isoproterenol results in increased activity of GAL protein] (PMID 19294532)
- [ferulic acid co-treated with Ascorbic Acid] inhibits the reaction [Isoproterenol results in increased activity of GAL protein] (PMID 17045618)
- naringin inhibits the reaction [Isoproterenol results in increased activity of GAL protein] (PMID 17188415)
- [Nicorandil co-treated with Amlodipine] inhibits the reaction [Isoproterenol results in decreased activity of GAL protein] (PMID 14499179)
- [Nicorandil co-treated with Amlodipine] inhibits the reaction [Isoproterenol results in increased activity of GAL protein] (PMID 11829124, 14499179)
- S-allylcysteine inhibits the reaction [Isoproterenol results in increased expression of GAL mRNA] (PMID 17182065)
- natakalim inhibits the reaction [Isoproterenol results in decreased expression of GAS6 protein] (PMID 27890915)
- Isoproterenol promotes the reaction [NFATC1 protein binds to GATA4 protein] (PMID 11435416)
- [Isoproterenol co-treated with POSTN protein] results in decreased expression of GCLM mRNA (PMID 30303030)
- coomassie Brilliant Blue inhibits the reaction [Isoproterenol results in decreased expression of GJA1 protein] (PMID 39855041)
- [Isoproterenol co-treated with Metoprolol] results in increased expression of GJA1 protein (PMID 20215810)
- coomassie Brilliant Blue inhibits the reaction [Isoproterenol results in decreased expression of GJA5 protein] (PMID 39855041)
- Arbutin inhibits the reaction [Isoproterenol results in increased activity of GLA protein] (PMID 32757845)
- Arbutin inhibits the reaction [Isoproterenol results in increased activity of GLB1 protein] (PMID 32757845)
- caffeic acid inhibits the reaction [Isoproterenol affects the activity of GLB1 protein] (PMID 20391626)
- Phytic Acid inhibits the reaction [Isoproterenol results in increased activity of GLB1 protein] (PMID 25560919)
- [Isoproterenol co-treated with POSTN protein] results in decreased expression of GLG1 mRNA (PMID 30303030)
- GNAS protein affects the susceptibility to [Potassium Chloride co-treated with Isoproterenol] (PMID 10696522)
- Isoproterenol affects the expression of and affects the localization of GNAS protein (PMID 12376418)
- Propranolol inhibits the reaction [Isoproterenol results in increased palmitoylation of GNAS protein] (PMID 9732414)
- [Isoproterenol co-treated with Atorvastatin] affects the localization of GNG3 protein (PMID 19136528)
- Carvedilol inhibits the reaction [Isoproterenol results in increased expression of and results in increased secretion of GOT1 protein] (PMID 25496245)
